Equation: (E)-4-coumaroyl-CoA + 2-oxoglutarate + O2 = (E)-2,4-dihydroxycinnamoyl-CoA + succinate + CO2
Left side:
- (E)-4-coumaroyl-CoA [trans-4-coumaroyl-CoA(4−)]: CHEBI:85008; formula C30H38N7O18P3S, charge -4; SMILES CC(C)(COP(=O)([O-])OP(=O)([O-])OC[C@H]1O[C@@H](n2cnc3c(N)ncnc32)[C@H](O)[C@@H]1OP(=O)([O-])[O-])[C@@H](O)C(=O)NCCC(=O)NCCSC(=O)/C=C/c1ccc(O)cc1
- 2-oxoglutarate [2-oxoglutarate(2−)]: CHEBI:16810; formula C5H4O5, charge -2; SMILES O=C([O-])CCC(=O)C(=O)[O-]
- O2 [dioxygen]: CHEBI:15379; formula O2, charge 0; SMILES O=O
Right side:
- (E)-2,4-dihydroxycinnamoyl-CoA [trans-2,4-dihydroxy-cinnamoyl-CoA(4−)]: CHEBI:142398; formula C30H38N7O19P3S, charge -4; SMILES CC(C)(COP(=O)([O-])OP(=O)([O-])OC[C@H]1O[C@@H](n2cnc3c(N)ncnc32)[C@H](O)[C@@H]1OP(=O)([O-])[O-])[C@@H](O)C(=O)NCCC(=O)NCCSC(=O)/C=C/c1ccc(O)cc1O
- succinate [succinate(2−)]: CHEBI:30031; formula C4H4O4, charge -2; SMILES O=C([O-])CCC(=O)[O-]
- CO2 [carbon dioxide]: CHEBI:16526; formula CO2, charge 0; SMILES O=C=O
Reaction SMILES (left to right): CC(C)(COP(=O)([O-])OP(=O)([O-])OC[C@H]1O[C@@H](N2C=NC3=C2N=CN=C3N)[C@H](O)[C@@H]1OP(=O)([O-])[O-])[C@@H](O)C(=O)NCCC(=O)NCCSC(=O)/C=C/C1=CC=C(O)C=C1.O=C([O-])CCC(=O)C(=O)[O-].O=O>>CC(C)(COP(=O)([O-])OP(=O)([O-])OC[C@H]1O[C@@H](N2C=NC3=C2N=CN=C3N)[C@H](O)[C@@H]1OP(=O)([O-])[O-])[C@@H](O)C(=O)NCCC(=O)NCCSC(=O)/C=C/C1=CC=C(O)C=C1O.O=C([O-])CCC(=O)[O-].O=C=O
Status: approved, chemically balanced.

Enzymes curated in Swiss-Prot (6 proteins, 2 organisms):
- Ipomoea batatas (Sweet potato) (Convolvulus batatas): F6H2-2-1 (G9M9M3; experimental; PMID:22169019); F6H2-1-1 (G9M9M4; experimental; PMID:22169019); F6H2-1-8 (G9M9M5; experimental; PMID:22169019)
- Ruta graveolens (Common rue): DIOX1 (A0A023GS28; by similarity); DIOX2 (A0A023GS29; by similarity); DIOX4 (W5QJZ5; experimental; PMID:22168819)

Literature: PMID:22169019, PMID:22168819

Enzyme classification: EC 1.14.11.62, trans-4-coumaroyl-CoA 2'-hydroxylase
Gene Ontology function: GO:0102312 4-coumaroyl 2'-hydroxylase activity
Cross-references: MetaCyc RXN-12963
Rhea entry RHEA:57868.
